HLA-F: innate immunity interactions
Curated in InnateDB. Organism: Homo sapiens.

- HLA-F physically associates withTAP1 (physical association). coimmunoprecipitation, B cell, PMID 11169396